Reaction catalysed:
- melamine + H2O = ammeline + NH4(+)
- ammeline + H2O + H(+) = ammelide + NH4(+)
Rhea reactions: melamine + H2O = ammeline + NH4(+) (RHEA:26197); ammeline + H2O + H(+) = ammelide + NH4(+) (RHEA:26201)
Cofactors recorded on its proteins: Fe(2+) (1)

Swiss-Prot proteins (1 in 1 organisms):
- Paracidovorax citrulli (Acidovorax citrulli): triA (Q9EYU0)

This is EC 3.5.4.45, melamine deaminase.
Class: Hydrolases (EC 3.-.-.-) > Acting on carbon-nitrogen bonds, other than peptide bonds (EC 3.5.-.-) > In cyclic amidines (EC 3.5.4.-)
Comments:
- The enzyme, isolated from the bacterium Acidovorax citrulli, performs the deamination of melamine 15-fold faster than the deamination of ammeline.
- It also has activity with 2-chloro-4,6-diamino-S-triazine, but has no activity toward halo-substituted triazine ring compounds such as atrazine (cf. EC 3.8.1.8).
- Formerly EC 3.5.4.n3.
